Sorbitol accumulation decreases oocyte quality in aged mice by altering the intracellular redox balance
Sorbitol accumulation decreases oocyte quality in aged mice by altering the intracellular redox balance. Yuexin Zhang, et al. Aging (Albany NY). 2021 Dec 15;13(23):25291-25303. PMC8714154, F5

A schematic diagram of the polyol pathway in COC and the mechanism of the effect of sorbitol accumulation on oocyte quality (in vivo or in vitro) of aged mice. Abbreviations: PPP: pentose phosphate pathway; HBP: hexosamine biosynthesis pathway; TCA: tricarboxylic acid cycle; OXPHOS: oxidative phosphorylation; NADPH: nicotinamide adenine dinucleotide phosphate (reduced form); PRPP: 5-phosphoribosyl-1-pyrophosphate; GSSG: glutathione (oxidized form); GSH: glutathione (reduced form); ROS: reactive oxygen species.

Possible Homo sapiens genes, matched automatically to the figure's text: ATP8A2, DECR1, SOD1, SOD2, SOD3, AZU1, HDLBP, SLBP, STAM2, HEBP1
